Pathway figure: Fgf10-Hippo epithelial mesenchymal crosstalk maintains and recruits lung basal stem cells
Paper: Fgf10-Hippo epithelial mesenchymal crosstalk maintains and recruits lung basal stem cells. Thomas Volckaert, et al. Dev Cell. ;43(1):48-59.e5. PMC5679744, F7
Automatic matches of the figure's words to Homo sapiens gene names (unchecked): MST1, WNT7B, FGF10, IK

Caption: (A) During homeostasis, basal stem/progenitor cells are only found in the trachea, where they maintain themselves by inducing Fgf10 expression in the tracheal stromal niche downstream of Yap. Ilk positively regulates the Hippo pathway in conducting airway epithelial cells to maintain their quiescence by inhibiting Yap-mediated activation of Fgf10 expression in ASMCs.(B) Hippo pathway inactivation in conducting non-cartilaginous airway epithelium in response to injury or by deleting Ilk (4) or Mst1/2 (5) results in nuclear Yap localization, increased epithelial Wnt7b expression and Fgf10 expression in ASMCs, which reciprocally breaks epithelial quiescence. The Fgf10-expressing basal stem cell niche extends into the non-cartilaginous airways allowing for BSC mobilization into the lower conducting airways upon airway epithelial Ilk deletion. Alternatively, Fgf10 released by the activated ASMC niche could drive the differentiation of LNEPs, which are scattered along the lower conducting airways, into the basal stem/progenitor cell lineage.
